Regulon: NtrC regulon
Organism: Methylibium petroleiphilum PM1
Source: RegPrecise 3
Regulator type: Transcription factor
Regulation mode: activator (repressor)
Size: 4 genes in 1 operons
Method: comparative genomics reconstruction; positions are relative to the first gene's start codon
Biological process: Nitrogen assimilation
Effector: Phosphorylated NtrB, signal histidine kinase
Regulator family: Fis
Regulator locus tag: Mpe_A2073
Regulog: NtrC - Comamonadaceae

Regulated operons:
- glnA-ntrZ-ntrB-ntrC. Site: GGCCCCGAAATGGTGCG at -244 (score 4.6). Genes: glnA (Mpe_A2076): Glutamine synthetase type I (EC 6.3.1.2); ntrZ (Mpe_A2075): Conserved hypothetical signal peptide protein; ntrB (Mpe_A2074): putative nitrogen regulation protein NR(II); ntrC (Mpe_A2073): Nitrogen regulation protein NR(I), Fis family.
